SPHK1 (Homo sapiens): relations recorded in HumanCyc
These relations were computed from reaction records, so a cited paper may support only one of the underlying steps.

SPHK1 catalyses a step that follows the step catalysed by KDSR [PMID 15328338].
SPHK1 catalyses a step that precedes the step catalysed by SGPL1.
SPHK1 controls consumption of sphinganine(1+).
SPHK1 controls production of sphinganine 1-phosphate(1-).